Complex: AKT1-CDC37-CDK4-HSPA1A-HSP90AA1-NR3C1-PPP5C-RAF1-TSC1-TSC2 complex
Species: Homo sapiens
Database: CORUM
Cell line: HEK293 cells
Purification: coimmunoprecipitation
Reference: PMID 29127155

Subunits (6):
- CDC37 (cell division cycle 37, HSP90 cochaperone): Hsp90 co-chaperone Cdc37
- HSP90AA1 (heat shock protein 90 alpha family class A member 1): Heat shock protein HSP 90-alpha
- HSPA1A (heat shock protein family A (Hsp70) member 1A): Heat shock 70 kDa protein 1A
- PPP5C (protein phosphatase 5 catalytic subunit): Serine/threonine-protein phosphatase 5
- TSC1 (TSC complex subunit 1): Hamartin
- TSC2 (TSC complex subunit 2): Tuberin
